A biochemical reaction

[Equation]
Biphenyl + Oxygen + NADH + H+ <=> cis-2,3-Dihydro-2,3-dihydroxybiphenyl + NAD+

[Compounds]
* NAD+ (C00003, C21H28N7O14P2)
* NADH (C00004, C21H29N7O14P2)
* Oxygen (C00007, O2)
* H+ (C00080, H)
* Biphenyl (C06588, C12H10)
* cis-2,3-Dihydro-2,3-dihydroxybiphenyl (C06589, C12H12O2)

[Substrate-product pairs]
* NAD+ / NADH (RC00001)
* Biphenyl / cis-2,3-Dihydro-2,3-dihydroxybiphenyl (RC00098)

[Pathways]
* Dioxin degradation (map00621)
* Metabolic pathways (map01100)
* Microbial metabolism in diverse environments (map01120)
* Degradation of aromatic compounds (map01220)

[Modules]
* Biphenyl degradation, biphenyl => 2-oxopent-4-enoate + benzoate (M00543)

This reaction is biphenyl,NADH2:oxygen oxidoreductase (2,3-hydroxylating).
KEGG reaction R05263

[Enzymes]
* biphenyl 2,3-dioxygenase (EC 1.14.12.18)

[Orthologs]
* biphenyl 2,3-dioxygenase subunit alpha (bphAa, bphA1, K08689)
* biphenyl 2,3-dioxygenase subunit beta (bphAb, bphA2, K15750)
* biphenyl 2,3-dioxygenase ferredoxin component (bphAc, bphA3, K18087)
* biphenyl 2,3-dioxygenase ferredoxin reductase component (bphAd, bphA4, K18088)

[Cross-references]
* RHEA: 18168
